The Acid-fast Bacterial, Outer Membrane Porin (AFB-OMP) Family (TC 1.B.50)

Transporter Classification Database family. Class 1: Channels/Pores; subclass 1.B: β-Barrel Porins.

Mycobacteria contain an outer membrane composed of mycolic acids and a large variety of other lipids. Its protective function is an essential virulence factor of Mycobacterium tuberculosis. Rv1698 was predicted to be an outer membrane protein. Expression of rv1698 restored the sensitivity to ampicillin and chloramphenicol of a mutant of Mycobacterium smegmatis lacking the main porin MspA. Rv1698 complements the permeability defect of the M. smegmatis porin mutant for glucose and is surface-accessible (Siroy et al., 2008). Lipid bilayer experiments demonstrated that purified Rv1698 is an integral membrane protein which produces channels. The main conductance is 4.5 /- 0.3 nS in 1 M KCl with weak preference for cations. Thus, Rv1698 is a channel protein that is likely involved in transport processes across the outer membrane of M. tuberculosis. Rv1698 has single homologs in Corynebacterineae and is the first characterized member of a new class of channel proteins specific for mycolic acid-containing outer membranes. Homologues are present in other low and high G C Gram-positive bacteria, Gram-negative bacteria, and Archaea with outer mycolic acid-containing membranes. Rv1698 is distantly related to 9.A.42.1.1 (O53943).